Organism: Homo sapiens
Source: UbiBrowser, known E3 ligase substrates

Substrates (18):
- ATG13 (autophagy related 13): PMID 32543267
- BCL10 (BCL10 immune signaling adaptor): PMID 27777308
- CASP1 (caspase 1): PMID 32122970
- IKBKG (inhibitor of nuclear factor kappa B kinase regulatory subunit gamma): PMID 24469399
- ILK (integrin linked kinase): PMID 38582895
- IRF7 (interferon regulatory factor 7): PMID 27903798
- NR0B1 (nuclear receptor subfamily 0 group B member 1): PMID 19237537
- PRKCA (protein kinase C alpha): PMID 17069764
- PRKCB (protein kinase C beta): PMID 17069764
- PYCARD (PYD and CARD domain containing): PMID 24958845
- RIGI (RNA sensor RIG-I): PMID 21292167
- RIPK1 (receptor interacting serine/threonine kinase 1): PMID 22199232
- SMURF1 (SMAD specific E3 ubiquitin protein ligase 1): PMID 38582895
- STAT1 (signal transducer and activator of transcription 1): PMID 32123171
- TNFRSF1A (TNF receptor superfamily member 1A): PMID 26670046
- TRADD (TNFRSF1A associated via death domain): PMID 26670046
- TRAF1 (TNF receptor associated factor 1): PMID 25996949
- TRIM25 (tripartite motif containing 25): PMID 21292167

E3 family: RING
E3 ubiquitin ligase: RNF31 (ring finger protein 31)
